Organism: Chloroflexus sp. Y-400-fl
Source: RegPrecise 3
Regulator type: RNA regulatory element
Size: 2 genes in 1 operons
Method: comparative genomics reconstruction; positions are relative to the first gene's start codon

Regulated operons:
Operon Chy400_1309-thrS
  Element: TCGCAAAGCGCTGAC... at -288 (score 68.5)
  Chy400_1309: hypothetical protein
  thrS (Chy400_1308): Threonyl-tRNA synthetase (EC 6.1.1.3)

Regulon: T-box(Thr) regulon
Biological process: Amino acid metabolism
Effector: Thr-tRNA
Regulator family: RF00230
Regulog: T-box(Thr) - Chloroflexia
